Purine metabolism in Streptomyces albus J1074
Subsystem of Salb-GEM, a genome-scale metabolic model of Streptomyces albus J1074. It holds 7 reactions and 7 genes.
The model file names no subsystems; reactions are grouped by the subsystem or pathway that their identifiers have in BiGG, VMH, KEGG or MetaCyc, so a group may be only a fragment of its pathway.

1. Adenine phosphoribosyltransferase, EC 2.4.2.7
   5-Amino-4-imidazolecarboxyamide + 5-Phospho-alpha-D-ribose 1-diphosphate → 5-Amino-1-(5-Phospho-D-ribosyl)imidazole-4-carboxamide + Diphosphate  (cytoplasm)
   Genes: XNR_5339
   Note: Included by getModelFromHomology

2. APS:ATP adenylyltransferase, EC 2.7.7.53
   Adenosine 5'-phosphosulfate + ATP → 5',5'''-diadenosinetetraphosphate + Sulfate  (cytoplasm)
   Genes: XNR_5324
   Note: Included by getModelFromHomology

3. allantoicase, EC 3.5.3.4
   Allantoate + H2O ⇌ (-)-Ureidoglycolate + Urea  (cytoplasm)
   Genes: XNR_4302
   Note: Included by getModelFromHomology

4. nucleoside-diphosphate kinase (ATP:IDP), EC 2.7.4.6
   ATP + IDP ⇌ ADP + ITP  (cytoplasm)
   Genes: XNR_4333
   Note: Included by getModelFromHomology

5. urate:oxygen oxidoreductase, EC 1.7.3.3
   5-Hydroxyisourate + Hydrogen peroxide → H2O + O2 + Urate  (cytoplasm)
   Genes: XNR_0633
   Note: Included by getModelFromHomology

6. adenosine 3',5'-phosphate 5'-nucleotidohydrolase, EC 3.1.4.17, 3.1.4.53
   cAMP + H2O ⇌ AMP  (cytoplasm)
   Genes: XNR_0041
   Note: Additional reactions based on new genes from KEGG

7. Guanine aminohydrolase, EC 3.5.4.3
   Guanine + H2O ⇌ Ammonium + Xanthine  (cytoplasm)
   Genes: XNR_5744
   Note: Additional reactions based on new genes from KEGG